Organism: Homo sapiens
Category: Drug Action

Compounds and other labels in the diagram
Acetaminophen

Pathway: Acetaminophen Drug Metabolism Action Pathway (SMP0142775, PW144443)